EC 4.1.3.3: N-acetylneuraminate lyase (BRENDA) (part 3 of 6)
Reaction: aceneuramate = N-acetyl-D-mannosamine + pyruvate

KM (continued):
- 87.7 mM for N-acetylneuraminate (at pH 8.5 and 37°C); Corynebacterium glutamicum [Ji 2015]
- 9 mM for pyruvate (cross-linked enzyme aggregates, pH 7.5, 37°C); Lactiplantibacillus plantarum [Garcia-Garcia 2011]
- 9.2 mM for L-3-deoxy-manno-2-octulosonic acid (pH 7.5, 25°C, mutant enzyme Y98H/F115L/V251I); Escherichia coli [Hsu 2005]
- 915 mM for N-acetyl-D-mannosamine (mutant enzyme P193Y, at pH 7.0 and 37°C); Limosilactobacillus antri [Garcia-Garcia 2014]
- 92.1 mM for N-acetyl-D-mannosamine (at pH 8.5 and 37°C); Corynebacterium glutamicum [Ji 2015]

kcat:
- 0.0002 s-1 for N-acetyl-L-neuraminic acid (pH 7.5, 25°C, wild-type enzyme); Escherichia coli [Hsu 2005]
- 0.0045 s-1 for N-acetyl-L-neuraminic acid (pH 7.5, 25°C, mutant enzyme Y98H/F115L/V251I); Escherichia coli [Hsu 2005]
- 0.0068 s-1 for N-acetyl-L-neuraminic acid (pH 7.5, 25°C, mutant enzyme Y98H/F115L/V251I/V265I); Escherichia coli [Hsu 2005]
- 0.013 s-1 for N-acetylneuraminate (mutant Y137F enzyme, pH 7.4, 30°C); Haemophilus influenzae [Daniels 2014]
- 0.013 s-1 for N-acetylneuraminate (purified recombinant mutant K165C, pH 7.4, 30°C); Staphylococcus aureus [Timms 2013]
- 0.015 s-1 for N-acetylneuraminate (purified recombinant mutant K165-gamma-thialysine, pH 6.8, 30°C); Staphylococcus aureus [Timms 2013]
- 0.02 s-1 for N-acetyl-L-neuraminic acid (pH 7.5, 25°C, mutant enzyme E60A/Y98H/F115L/N153Y/D150G/V251I/V265I/Y281C/N153Y); Escherichia coli [Hsu 2005]
- 0.02 s-1 for N-acetyl-L-neuraminic acid (pH 7.5, 25°C, mutant enzyme Y98H/F115L/N153Y/V251I/V265I/Y281C); Escherichia coli [Hsu 2005]
- 0.023 s-1 for N-acetylneuraminate (purified recombinant mutant K165-gamma-thialysine, pH 7.4, 30°C); Staphylococcus aureus [Timms 2013]
- 0.032 s-1 for N-acetylneuraminate (mutant enzyme G211S, at pH 7.0 and 37°C); Limosilactobacillus antri [Garcia-Garcia 2014]
- 0.036 s-1 for N-acetylneuraminate (purified recombinant wild-type enzyme, pH 7.4, 30°C); Staphylococcus aureus [Timms 2013]
- 0.04 s-1 for N-acetylneuraminate (purified recombinant wild-type enzyme, pH 6.8, 30°C); Staphylococcus aureus [Timms 2013]
- 0.057-0.65 s-1 for (2R,3R,4R)-6-[(aminooxy)carbonyl]-3,4,6-trihydroxy-N-propyltetrahydro-2H-pyran-2-carboxamide (mutant enzyme E192N); Haemophilus influenzae [Woodhall 2005]
- 0.1 s-1 for (5R,6R)-7-(dipropylamino)-4,5,6-trihydroxy-2,7-dioxoheptanoic acid (E192D mutant protein, pH 7.5, 25°C); Escherichia coli [Campeotto 2010]
- 0.13 s-1 for N-acetylneuraminate (mutant enzyme P193Y, at pH 7.0 and 37°C); Limosilactobacillus antri [Garcia-Garcia 2014]
- 0.29 s-1 for N-acetylneuraminate (mutant enzyme L199N/I229D, in sodium phosphate buffer (100 mM, pH 7.6), at 30°C); Escherichia coli [Devenish 2009]
- 0.42 s-1 for N-acetylneuraminic acid (E192P mutant protein, pH 7.5, 25°C); Escherichia coli [Campeotto 2010]
- 0.43 s-1 for (5R,6R)-7-(dipropylamino)-4,5,6-trihydroxy-2,7-dioxoheptanoic acid (E192S mutant protein, pH 7.5, 25°C); Escherichia coli [Campeotto 2010]
- 0.44 s-1 for (2S,4S,5R,6R)-5-(acetylamino)-6-[(dipropylamino)carbonyl]-2,4-dihydroxytetrahydro-pyran-2-carboxylic acid (pH 7.5, 25°C, mutant enzyme S208G); Escherichia coli [Williams 2005]
- 0.47 s-1 for N-acetylneuraminate (mutant enzyme G210S/Y213G, at pH 7.0 and 37°C); Limosilactobacillus antri [Garcia-Garcia 2014]
- 0.63 s-1 for (5R,6R)-7-(dipropylamino)-4,5,6-trihydroxy-2,7-dioxoheptanoic acid (E192H mutant protein, pH 7.5, 25°C); Escherichia coli [Campeotto 2010]
- 0.664 s-1 for N-acetylneuraminate (mutant enzyme L199N/I229N, in sodium phosphate buffer (100 mM, pH 7.6), at 30°C); Escherichia coli [Devenish 2009]
- 0.82 s-1 for (5R,6R)-7-(dipropylamino)-4,5,6-trihydroxy-2,7-dioxoheptanoic acid (E192P mutant protein, pH 7.5, 25°C); Escherichia coli [Campeotto 2010]
- 0.83 s-1 for N-acetylneuraminic acid (E192S mutant protein, pH 7.5, 25°C); Escherichia coli [Campeotto 2010]
- 0.9 s-1 for N-acetylneuraminate (wild type enzyme, at pH 7.0 and 37°C); Latilactobacillus sakei [Garcia-Garcia 2014]
- 0.91 s-1 for (2S,4S,5R,6R)-5-(acetylamino)-6-[(dipropylamino)carbonyl]-2,4-dihydroxytetrahydro-pyran-2-carboxylic acid (pH 7.5, 25°C, mutant enzyme D191P); Escherichia coli [Williams 2005]
- 0.99 s-1 for pyruvate (mutant enzyme P193Y, at pH 7.0 and 37°C); Limosilactobacillus antri [Garcia-Garcia 2014]
- 1.1 s-1 for L-3-deoxy-manno-2-octulosonic acid (pH 7.5, 25°C, mutant enzyme Y98H/F115L); Escherichia coli [Hsu 2005]
- 1.1 s-1 for L-3-deoxy-manno-2-octulosonic acid (pH 7.5, 25°C, wild-type enzyme); Escherichia coli [Hsu 2005]
- 1.17 s-1 for (5R,6R)-7-(dipropylamino)-4,5,6-trihydroxy-2,7-dioxoheptanoic acid (E192M mutant protein, pH 7.5, 25°C); Escherichia coli [Campeotto 2010]
- 1.17 s-1 for N-acetylneuraminic acid (E192M mutant protein, pH 7.5, 25°C); Escherichia coli [Campeotto 2010]
- 1.2 s-1 for D-3-deoxy-manno-2-octulosonic acid (pH 7.5, 25°C, wild-type enzyme); Escherichia coli [Hsu 2005]
- 1.22 s-1 for (2S,4S,5R,6R)-5-(acetylamino)-6-[(dipropylamino)carbonyl]-2,4-dihydroxytetrahydro-pyran-2-carboxylic acid (pH 7.5, 25°C, wild-type enzyme); Escherichia coli [Williams 2005]
- 1.22 s-1 for (5R,6R)-7-(dipropylamino)-4,5,6-trihydroxy-2,7-dioxoheptanoic acid (wild type (E192), pH 7.5, 25°C); Escherichia coli [Campeotto 2010]
- 1.23 s-1 for (2R,3R,4R)-6-[(aminooxy)carbonyl]-3,4,6-trihydroxy-N-propyltetrahydro-2H-pyran-2-carboxamide (wild-type enzyme); Haemophilus influenzae [Woodhall 2005]
- 1.47 s-1 for (5R,6R)-7-(dipropylamino)-4,5,6-trihydroxy-2,7-dioxoheptanoic acid (E192F mutant protein, pH 7.5, 25°C); Escherichia coli [Campeotto 2010]
- 1.5 s-1 for D-3-deoxy-manno-2-octulosonic acid (pH 7.5, 25°C, mutant enzyme Y98H/F115L); Escherichia coli [Hsu 2005]
- 1.5 s-1 for N-acetyl-D-neuraminic acid (pH 7.5, 25°C, mutant enzyme E60A/Y98H/F115L/N153Y/D150G/V251I/V265I/Y281C/N153Y); Escherichia coli [Hsu 2005]
- 1.58 s-1 for (2S,4S,5R,6R)-5-(acetylamino)-6-[(dipropylamino)carbonyl]-2,4-dihydroxytetrahydro-pyran-2-carboxylic acid (pH 7.5, 25°C, mutant enzyme E192V); Escherichia coli [Williams 2005]
- 1.58 s-1 for (5R,6R)-7-(dipropylamino)-4,5,6-trihydroxy-2,7-dioxoheptanoic acid (E192V mutant protein, pH 7.5, 25°C); Escherichia coli [Campeotto 2010]
- 1.7 s-1 for N-acetyl-D-neuraminic acid (pH 7.5, 25°C, mutant enzyme Y98H/F115L/N153Y/V251I/V265I/Y281C); Escherichia coli [Hsu 2005]
- 1.8 s-1 for pyruvate; Escherichia coli K-12 [Li 2008]
- 1.85 s-1 for (2S,4S,5R,6R)-5-(acetylamino)-6-[(dipropylamino)carbonyl]-2,4-dihydroxytetrahydro-pyran-2-carboxylic acid (pH 7.5, 25°C, mutant enzyme E192S); Escherichia coli [Williams 2005]
- 1.9 s-1 for L-3-deoxy-manno-2-octulosonic acid (pH 7.5, 25°C, mutant enzyme Y98H/F115L/V251I); Escherichia coli [Hsu 2005]
- 1.9 s-1 for N-acetylneuraminate (wild type enzyme, at pH 7.0 and 37°C); Limosilactobacillus antri [Garcia-Garcia 2014]
- 1.9 s-1 for pyruvate; Pasteurella multocida [Li 2008]
- 1.97 s-1 for N-acetyl-D-neuraminic acid (pH 7.5, 25°C, mutant enzyme E192V); Escherichia coli [Williams 2005]
- 10 s-1 for N-acetylneuraminate; Escherichia coli K-12 [Li 2008]
- 10.3 s-1 for N-acetyl-D-neuraminic acid (pH 7.5, 25°C, Y98H/F115L); Escherichia coli [Hsu 2005]
- 10.4 s-1 for L-3-deoxy-manno-2-octulosonic acid (pH 7.5, 25°C, mutant enzyme E60A/Y98H/F115L/N153Y/D150G/V251I/V265I/Y281C/N153Y); Escherichia coli [Hsu 2005]
- 10.5 s-1 for N-acetyl-D-neuraminic acid (pH 7.5, 25°C, wild-type enzyme); Escherichia coli [Hsu 2005]
- 10.83 s-1 for (2R,3R,4R)-6-[(aminooxy)carbonyl]-3,4,6-trihydroxy-N-propyltetrahydro-2H-pyran-2-carboxamide (mutant enzyme E192N); Haemophilus influenzae [Woodhall 2005]
- 11 s-1 for N-acetyl-D-mannosamine; Pasteurella multocida [Li 2008]
- 11.87 s-1 for N-acetylneuraminate (mutant enzyme L199R/I229N, in sodium phosphate buffer (100 mM, pH 7.6), at 30°C); Escherichia coli [Devenish 2009]
- 12.1 s-1 for N-acetylneuraminic acid (pH 7.2, 25°C, L142R mutant); Escherichia coli [Joerger 2003]
- 15.3 s-1 for N-acetyl-D-mannosamine (mutant enzyme G210S/Y213G, at pH 7.0 and 37°C); Limosilactobacillus antri [Garcia-Garcia 2014]
- 16 s-1 for N-acetylneuraminate; Pasteurella multocida [Li 2008]
- 16.7 s-1 for N-acetylneuraminic acid; Clostridium perfringens [Nees 1976]
- 2 s-1 for N-acetylneuraminic acid (E192D mutant protein, pH 7.5, 25°C); Escherichia coli [Campeotto 2010]
- 2 s-1 for N-acetylneuraminic acid (E192H mutant protein, pH 7.5, 25°C); Escherichia coli [Campeotto 2010]
- 2 s-1 for N-acetylneuraminic acid (E192V mutant protein, pH 7.5, 25°C); Escherichia coli [Campeotto 2010]
- 2.17 s-1 for (5R,6R)-7-(dipropylamino)-4,5,6-trihydroxy-2,7-dioxoheptanoic acid (E192N mutant protein, pH 7.7.5, 25°C); Escherichia coli [Campeotto 2010]
- 2.18 s-1 for (2S,4S,5R,6R)-5-(acetylamino)-6-[(dipropylamino)carbonyl]-2,4-dihydroxytetrahydro-pyran-2-carboxylic acid (pH 7.5, 25°C, mutant enzyme E192N); Escherichia coli [Williams 2005]
- 2.2 s-1 for N-acetyl-D-neuraminic acid (pH 7.5, 25°C, mutant enzyme Y98H/F115L/V251I/V265I); Escherichia coli [Hsu 2005]
- 2.4 s-1 for N-acetyl-D-mannosamine (mutant enzyme P193Y, at pH 7.0 and 37°C); Limosilactobacillus antri [Garcia-Garcia 2014]
- 2.5 s-1 for L-3-deoxy-manno-2-octulosonic acid (pH 7.5, 25°C, mutant enzyme Y98H/F115L/V251I/V265I); Escherichia coli [Hsu 2005]
- 2.67 s-1 for N-acetylneuraminic acid (E192F mutant protein, pH 7.5, 25°C); Escherichia coli [Campeotto 2010]
- 2.77 s-1 for N-acetyl-D-neuraminic acid (pH 7.5, 25°C, mutant enzyme E192N); Escherichia coli [Williams 2005]
- 2.8 s-1 for D-3-deoxy-manno-2-octulosonic acid (pH 7.5, 25°C, mutant enzyme Y98H/F115L/V251I); Escherichia coli [Hsu 2005]
- 2.83 s-1 for (5R,6R)-7-(dipropylamino)-4,5,6-trihydroxy-2,7-dioxoheptanoic acid (E192Q mutant protein, pH 7.5, 25°C); Escherichia coli [Campeotto 2010]
- 2.83 s-1 for N-acetylneuraminic acid (E192N mutant protein, pH 7.7.5, 25°C); Escherichia coli [Campeotto 2010]
- 2.833 s-1 for sialic acid (mutant enzyme E192N); Haemophilus influenzae [Woodhall 2005]
- 2.9 s-1 for pyruvate (recombinant His-taggged enzyme, pH 7.0, 37°C); Staphylococcus carnosus [Garcia Garcia 2012]
- 22.1 s-1 for N-acetylneuraminate (at 30°C, pH not specified in the publication); Staphylococcus aureus [North 2016]
- 3 s-1 for pyruvate (mutant enzyme G210S/Y213G, at pH 7.0 and 37°C); Limosilactobacillus antri [Garcia-Garcia 2014]
- 3-6 s-1 for sialic acid (mutant enzyme E192N); Haemophilus influenzae [Woodhall 2005]
- 3.15 s-1 for N-acetylneuraminate (mutant enzyme L171N/I229N, in sodium phosphate buffer (100 mM, pH 7.6), at 30°C); Escherichia coli [Devenish 2009]
- 3.2 s-1 for D-3-deoxy-manno-2-octulosonic acid (pH 7.5, 25°C, mutant enzyme Y98H/F115L/V251I/V265I); Escherichia coli [Hsu 2005]
- 3.9 s-1 for pyruvate (wild type enzyme, at pH 7.0 and 37°C); Latilactobacillus sakei [Garcia-Garcia 2014]
- 4 s-1 for N-acetylneuraminate (recombinant His-taggged enzyme, pH 7.0, 37°C); Staphylococcus carnosus [Garcia Garcia 2012]
- 4.15 s-1 for N-acetyl-D-neuraminic acid (pH 7.5, 25°C, mutant enzyme S208G); Escherichia coli [Williams 2005]
- 4.17 s-1 for N-acetylneuraminate (wild-type enzyme, pH 7.4, 30°C); Haemophilus influenzae [Daniels 2014]
- 4.2 s-1 for L-3-deoxy-manno-2-octulosonic acid (pH 7.5, 25°C, mutant enzyme Y98H/F115L/N153Y/V251I/V265I/Y281C); Escherichia coli [Hsu 2005]
- 4.25 s-1 for N-acetyl-D-neuraminic acid (pH 7.5, 25°C, mutant enzyme E192S); Escherichia coli [Williams 2005]
- 4.3 s-1 for N-acetyl-D-neuraminic acid (pH 7.5, 25°C, wild-type enzyme); Escherichia coli [Williams 2005]
- 4.33 s-1 for N-acetylneuraminic acid (wild type (E192), pH 7.5, 25°C); Escherichia coli [Campeotto 2010]
- 4.33 s-1 for sialic acid (wild-type enzyme); Haemophilus influenzae [Woodhall 2005]
- 4.5 s-1 for N-acetyl-D-mannosamine (recombinant His-taggged enzyme, pH 7.0, 37°C); Staphylococcus carnosus [Garcia Garcia 2012]
- 4.6 s-1 for N-acetyl-D-mannosamine (wild type enzyme, at pH 7.0 and 37°C); Latilactobacillus sakei [Garcia-Garcia 2014]
- 4.69 s-1 for N-acetylneuraminate (mutant enzyme I229D, in sodium phosphate buffer (100 mM, pH 7.6), at 30°C); Escherichia coli [Devenish 2009]
- 40.67 s-1 for N-acetyl-D-mannosamine (at pH 8.5 and 37°C); Corynebacterium glutamicum [Ji 2015]
- 42.58 s-1 for pyruvate (at pH 8.5 and 37°C); Corynebacterium glutamicum [Ji 2015]
- 44.2 s-1 for N-acetylneuraminate (at pH 8.5 and 37°C); Corynebacterium glutamicum [Ji 2015]
- 5 s-1 for N-acetylneuraminic acid (E192Q mutant protein, pH 7.5, 25°C); Escherichia coli [Campeotto 2010]
- 5.1 s-1 for D-3-deoxy-manno-2-octulosonic acid (pH 7.5, 25°C, mutant enzyme Y98H/F115L/N153Y/V251I/V265I/Y281C); Escherichia coli [Hsu 2005]
- 5.4 s-1 for N-acetyl-D-mannosamine (wild type enzyme, at pH 7.0 and 37°C); Limosilactobacillus antri [Garcia-Garcia 2014]
- 5.49 s-1 for N-acetylneuraminate (mutant enzyme L171R, in sodium phosphate buffer (100 mM, pH 7.6), at 30°C); Escherichia coli [Devenish 2009]
- 5.6 s-1 for pyruvate (wild type enzyme, at pH 7.0 and 37°C); Limosilactobacillus antri [Garcia-Garcia 2014]
- 5.67 s-1 for N-acetyl-D-mannosamine (at pH 7.5 and 37°C); Corynebacterium glutamicum [Ji 2015]
- 6.1 s-1 for pyruvate (at pH 7.5 and 37°C); Corynebacterium glutamicum [Ji 2015]
- 6.75 s-1 for N-acetylneuraminate (wild type enzyme, in sodium phosphate buffer (100 mM, pH 7.6), at 30°C); Escherichia coli [Devenish 2009]
- 6.8 s-1 for N-acetylneuraminic acid (pH 7.2, 25°C, L142R/Y190D/E192A mutant); Escherichia coli [Joerger 2003]
- 7.4 s-1 for N-acetylneuraminate (mutant enzyme I229N, in sodium phosphate buffer (100 mM, pH 7.6), at 30°C); Escherichia coli [Devenish 2009]
- 7.7 s-1 for N-acetylneuraminic acid (pH 7.2, 25°C, wild-type); Escherichia coli [Joerger 2003]
- 7.72 s-1 for N-acetylneuraminate (mutant enzyme I229R, in sodium phosphate buffer (100 mM, pH 7.6), at 30°C); Escherichia coli [Devenish 2009]
- 7.94 s-1 for N-acetylneuraminate (mutant enzyme L199N, in sodium phosphate buffer (100 mM, pH 7.6), at 30°C); Escherichia coli [Devenish 2009]
- 8.9 s-1 for D-3-deoxy-manno-2-octulosonic acid (pH 7.5, 25°C, mutant enzyme E60A/Y98H/F115L/N153Y/D150G/V251I/V265I/Y281C/N153Y); Escherichia coli [Hsu 2005]
- 8.9 s-1 for N-acetylneuraminate (mutant enzyme L199N/I229R, in sodium phosphate buffer (100 mM, pH 7.6), at 30°C); Escherichia coli [Devenish 2009]
- 9 s-1 for N-acetyl-D-mannosamine; Escherichia coli K-12 [Li 2008]
- 9.3 s-1 for N-acetylneuraminate (at pH 7.5 and 37°C); Corynebacterium glutamicum [Ji 2015]
- 9.7 s-1 for N-acetyl-D-neuraminic acid (pH 7.5, 25°C, mutant enzyme Y98H/F115L/V251I); Escherichia coli [Hsu 2005]

kcat/KM:
- 0.002 mM-1 s-1 for N-acetyl-D-mannosamine (mutant enzyme P193Y, at pH 7.0 and 37°C); Limosilactobacillus antri [Garcia-Garcia 2014]
- 0.0033 mM-1 s-1 for N-acetylneuraminate (mutant Y137F enzyme, pH 7.4, 30°C); Haemophilus influenzae [Daniels 2014]
- 0.004 mM-1 s-1 for N-acetyl-D-mannosamine (mutant enzyme G210S/Y213G, at pH 7.0 and 37°C); Limosilactobacillus antri [Garcia-Garcia 2014]
- 0.0074 mM-1 s-1 for N-acetyl-D-mannosamine (cross-linked enzyme aggregates, pH 7.5, 37°C); Lactiplantibacillus plantarum [Garcia-Garcia 2011]
- 0.016 mM-1 s-1 for N-acetyl-D-mannosamine (wild type enzyme, at pH 7.0 and 37°C); Latilactobacillus sakei, Limosilactobacillus antri [Garcia-Garcia 2014]
- 0.026 mM-1 s-1 for N-acetylneuraminate (mutant enzyme G211S, at pH 7.0 and 37°C); Limosilactobacillus antri [Garcia-Garcia 2014]
- 0.03 mM-1 s-1 for N-acetyl-D-mannosamine (pH 7.0, 37°C); Lactiplantibacillus plantarum [Sanchez-Carron 2011]
- 0.03 mM-1 s-1 for N-acetyl-D-mannosamine (recombinant His-taggged enzyme, pH 7.0, 37°C); Staphylococcus carnosus [Garcia Garcia 2012]
- 0.03 mM-1 s-1 for N-acetyl-D-mannosamine (soluble enzyme, pH not specified in the publication, temperature not specified in the publication); Lactiplantibacillus plantarum [Garcia-Garcia 2011]
- 0.06 mM-1 s-1 for N-acetylneuraminic acid (E192V mutant protein, pH 7.5, 25°C); Escherichia coli [Campeotto 2010]
- 0.07 mM-1 s-1 for N-acetyl-D-mannosamine (at pH 8.5 and 37°C); Corynebacterium glutamicum [Ji 2015]
- 0.07 mM-1 s-1 for N-acetylneuraminic acid (E192N mutant protein, pH 7.7.5, 25°C); Escherichia coli [Campeotto 2010]
- 0.07 mM-1 s-1 for N-acetylneuraminic acid (E192P mutant protein, pH 7.5, 25°C); Escherichia coli [Campeotto 2010]
- 0.08 mM-1 s-1 for (5R,6R)-7-(dipropylamino)-4,5,6-trihydroxy-2,7-dioxoheptanoic acid (E192D mutant protein, pH 7.5, 25°C); Escherichia coli [Campeotto 2010]
- 0.08 mM-1 s-1 for N-acetyl-D-mannosamine (recombinant enzyme, pH and temperature not specified in the publication); Staphylococcus hominis [Zhou 2013]
- 0.08 mM-1 s-1 for pyruvate (recombinant enzyme, pH and temperature not specified in the publication); Staphylococcus hominis [Zhou 2013]
- 0.09 mM-1 s-1 for pyruvate (cross-linked enzyme aggregates, pH 7.5, 37°C); Lactiplantibacillus plantarum [Garcia-Garcia 2011]
- 0.11 mM-1 s-1 for N-acetyl-D-mannosamine (at pH 7.5 and 37°C); Corynebacterium glutamicum [Ji 2015]
- 0.11 mM-1 s-1 for pyruvate (at pH 8.5 and 37°C); Corynebacterium glutamicum [Ji 2015]
- 0.11 mM-1 s-1 for pyruvate (pH 7.0, 37°C); Lactiplantibacillus plantarum [Sanchez-Carron 2011]
- 0.11 mM-1 s-1 for pyruvate (soluble enzyme, pH not specified in the publication, temperature not specified in the publication); Lactiplantibacillus plantarum [Garcia-Garcia 2011]
- 0.12 mM-1 s-1 for (5R,6R)-7-(dipropylamino)-4,5,6-trihydroxy-2,7-dioxoheptanoic acid (wild type (E192), pH 7.5, 25°C); Escherichia coli [Campeotto 2010]
- 0.13 mM-1 s-1 for N-acetylneuraminic acid (E192S mutant protein, pH 7.5, 25°C); Escherichia coli [Campeotto 2010]
- 0.21 mM-1 s-1 for pyruvate (recombinant His-taggged enzyme, pH 7.0, 37°C); Staphylococcus carnosus [Garcia Garcia 2012]
- 0.23 mM-1 s-1 for N-acetylneuraminate (mutant enzyme G210S/Y213G, at pH 7.0 and 37°C); Limosilactobacillus antri [Garcia-Garcia 2014]
- 0.23 mM-1 s-1 for N-acetylneuraminic acid (E192M mutant protein, pH 7.5, 25°C); Escherichia coli [Campeotto 2010]
- 0.28 mM-1 s-1 for N-acetylneuraminate (at pH 7.5 and 37°C); Corynebacterium glutamicum [Ji 2015]
- 0.31 mM-1 s-1 for pyruvate (wild type enzyme, at pH 7.0 and 37°C); Latilactobacillus sakei [Garcia-Garcia 2014]
- 0.32 mM-1 s-1 for N-acetylneuraminic acid (E192H mutant protein, pH 7.5, 25°C); Escherichia coli [Campeotto 2010]
- 0.41 mM-1 s-1 for pyruvate (at pH 7.5 and 37°C); Corynebacterium glutamicum [Ji 2015]
- 0.43 mM-1 s-1 for N-acetylneuraminic acid (E192D mutant protein, pH 7.5, 25°C); Escherichia coli [Campeotto 2010]
- 0.45 mM-1 s-1 for N-acetylneuraminic acid (E192F mutant protein, pH 7.5, 25°C); Escherichia coli [Campeotto 2010]
- 0.48 mM-1 s-1 for N-acetylneuraminate (mutant enzyme P193Y, at pH 7.0 and 37°C); Limosilactobacillus antri [Garcia-Garcia 2014]
- 0.7 mM-1 s-1 for (5R,6R)-7-(dipropylamino)-4,5,6-trihydroxy-2,7-dioxoheptanoic acid (E192S mutant protein, pH 7.5, 25°C); Escherichia coli [Campeotto 2010]
- 0.71 mM-1 s-1 for pyruvate (mutant enzyme G210S/Y213G, at pH 7.0 and 37°C); Limosilactobacillus antri [Garcia-Garcia 2014]
- 0.98 mM-1 s-1 for N-acetylneuraminic acid (wild type (E192), pH 7.5, 25°C); Escherichia coli [Campeotto 2010]
- 1.12 mM-1 s-1 for pyruvate (at pH 7.0 and 37°C); Mycoplasma sp. [Wang 2018]
- 1.33 mM-1 s-1 for (5R,6R)-7-(dipropylamino)-4,5,6-trihydroxy-2,7-dioxoheptanoic acid (E192H mutant protein, pH 7.5, 25°C); Escherichia coli [Campeotto 2010]
- 1.42 mM-1 s-1 for N-acetylneuraminic acid (E192Q mutant protein, pH 7.5, 25°C); Escherichia coli [Campeotto 2010]
- 1.7 mM-1 s-1 for N-acetylneuraminate (wild type enzyme, at pH 7.0 and 37°C); Limosilactobacillus antri [Garcia-Garcia 2014]
- 1.86 mM-1 s-1 for N-acetyl-D-mannosamine (at pH 7.0 and 37°C); Mycoplasma sp. [Wang 2018]
- 1.9 mM-1 s-1 for N-acetylneuraminate (recombinant enzyme, pH and temperature not specified in the publication); Staphylococcus hominis [Zhou 2013]
- 1.9 mM-1 s-1 for N-acetylneuraminate (wild-type enzyme, pH 7.4, 30°C); Haemophilus influenzae [Daniels 2014]
- 1.98 mM-1 s-1 for pyruvate (mutant enzyme P193Y, at pH 7.0 and 37°C); Limosilactobacillus antri [Garcia-Garcia 2014]
- 2 mM-1 s-1 for N-acetylneuraminate (recombinant His-taggged enzyme, pH 7.0, 37°C); Staphylococcus carnosus [Garcia Garcia 2012]
- 2.8 mM-1 s-1 for N-acetylneuraminate (wild type enzyme, at pH 7.0 and 37°C); Latilactobacillus sakei [Garcia-Garcia 2014]
- 23.75 mM-1 s-1 for N-acetylneuraminate (at pH 8.5 and 37°C); Corynebacterium glutamicum [Ji 2015]
- 3.66 mM-1 s-1 for N-acetylneuraminate (at pH 7.0 and 37°C); Mycoplasma sp. [Wang 2018]
- 4.17 mM-1 s-1 for (5R,6R)-7-(dipropylamino)-4,5,6-trihydroxy-2,7-dioxoheptanoic acid (E192Q mutant protein, pH 7.5, 25°C); Escherichia coli [Campeotto 2010]
- 4.33 mM-1 s-1 for (5R,6R)-7-(dipropylamino)-4,5,6-trihydroxy-2,7-dioxoheptanoic acid (E192P mutant protein, pH 7.5, 25°C); Escherichia coli [Campeotto 2010]
- 4.5 mM-1 s-1 for (5R,6R)-7-(dipropylamino)-4,5,6-trihydroxy-2,7-dioxoheptanoic acid (E192V mutant protein, pH 7.5, 25°C); Escherichia coli [Campeotto 2010]
- 5.1 mM-1 s-1 for pyruvate (wild type enzyme, at pH 7.0 and 37°C); Limosilactobacillus antri [Garcia-Garcia 2014]
- 5.17 mM-1 s-1 for (5R,6R)-7-(dipropylamino)-4,5,6-trihydroxy-2,7-dioxoheptanoic acid (E192F mutant protein, pH 7.5, 25°C); Escherichia coli [Campeotto 2010]
- 5.33 mM-1 s-1 for (5R,6R)-7-(dipropylamino)-4,5,6-trihydroxy-2,7-dioxoheptanoic acid (E192M mutant protein, pH 7.5, 25°C); Escherichia coli [Campeotto 2010]
- 5.6 mM-1 s-1 for N-acetylneuraminic acid (pH 7.0, 37°C); Lactiplantibacillus plantarum [Sanchez-Carron 2011]
- 5.67 mM-1 s-1 for (5R,6R)-7-(dipropylamino)-4,5,6-trihydroxy-2,7-dioxoheptanoic acid (E192N mutant protein, pH 7.7.5, 25°C); Escherichia coli [Campeotto 2010]

Specific activity:
- after a 36 h incubation, the concentrations of N-acetyl-D-neuraminic acid from the reactions utilizing 0.4, 0.8, 1.2, 1.6, 2.0, and 2.2 M pyruvate as the carbon source are 7.5 (3.75%), 26.9 (3.45%), 43.9 (21.95%), 56.0 (28%), and 61.9 mM (30.95%), respectively. When using 2.2 M pyruvate, in the first 6 h, the concentration of N-acetyl-D-neuraminic acid reaches 29.5 mM (which is about half of the maximal concentration), and the productivity of N-acetyl-D-neuraminic acid is 1.6 g/l/h, the concentration of the intermediate N-acetyl-D-mannosamine also increases gradually from 0 to 64 mM during the process; Escherichia coli [Zhang 2010]
- cell density of Escherichia coli BL21 (DE3) carrying the pNA1 plasmid is 37 (OD600) after fermentation for 15 h, and the highest activity for N-acetyl-D-neuraminic acid lyase is 8.472 U/ml after fermentation for 9 h, enzyme activity is assayed in reaction solution (20 mM Neu5Ac in 50 mM potassium phosphate buffer, pH 7.5); Sus scrofa [Hu 2010]
- 0.015 µmol/min/mg (N-acetyl-D-mannosamine + pyruvate, 37°C); Escherichia coli [Ferrero 1996]
- 0.0693 µmol/min/mg (immobilized recombinant enzyme, the activity yield of immobilized enzyme is approximately 10% of the free enzyme); Sus scrofa [Hu 2010]
- 0.14 µmol/min/mg (crude cell extract, at 37°C); Escherichia coli [Wang 2006]
- 0.42-1.5 µmol/min/mg; Sus scrofa [Schauer 1999]
- 1.2-2.2 µmol/min/mg (N-acetylneuraminic acid, 25°C); Escherichia coli [Lilley 1992]
- 1.5 µmol/min/mg; Sus scrofa [Sommer 1999]
- 10 µmol/min/mg; Clostridium perfringens [Schauer 1999]
- 10 µmol/min/mg (N-acetylneuraminic acid); Escherichia coli [Comb 1960]
- 11 µmol/min/mg (purified recombinant enzyme, pH 8.0, temperature not specified in the publication); Staphylococcus aureus [North 2013]
- 11.36 µmol/min/mg; Clostridium perfringens [Kruger 2001]
- 12.7 µmol/min/mg (purified recombinant His-taggged enzyme, pH 7.0, 37°C); Staphylococcus carnosus [Garcia Garcia 2012]
- 14.6 µmol/min/mg (after purification, at 37°C); Escherichia coli [Wang 2006]
- 2.45 µmol/min/mg (crude extract, in 50 mM potassium phosphate buffer, pH 7.5, at 37°C); Escherichia coli [Hu 2010]
- 35.5 µmol/min/mg (N-acetylneuraminic acid); Escherichia coli [Aisaka 1991]
- 36.26 µmol/min/mg (after 14.8fold purification, in 50 mM potassium phosphate buffer, pH 7.5, at 37°C); Escherichia coli [Hu 2010]
- 36.26 µmol/min/mg (purified enzyme after expression in Escherichia coli cells, enzyme activity is assayed in reaction solution (20 mM N-acetyl-D-neuraminic acid in 50 mM potassium phosphate buffer, pH 7.5)); Sus scrofa [Hu 2010]
- 38.7 µmol/min/mg (N-acetylneuraminic acid); Escherichia coli [Ohta 1986]
- 4.33 µmol/min/mg (purified recombinant wild-type enzyme, pH 7.4, 30°C); Staphylococcus aureus [Timms 2013]
- 56.8 µmol/min/mg (N-acetylneuraminic acid); Escherichia coli [Uchida 1984]
- 6 µmol/min/mg (purified recombinant refolded wild-type enzyme, pH 7.4, 30°C); Staphylococcus aureus [Timms 2013]
- 7.65 µmol/min/mg (pH 7.0, 37°C); Lactiplantibacillus plantarum [Sanchez-Carron 2011]

References:
[Uchida 1984] Uchida, Y.; Tsukada, Y.; Sugimori, T. Purification and properties of N-acetylneuraminate lyase from Escherichia coli (1984), J. Biochem., 96, 507-522.
[Nees 1976] Nees, S.; Schauer, R.; Mayer, F. Purification and characterization of N-acetylneuraminate lyase from Clostridium perfringens (1976), Hoppe-Seyler's Z. Physiol. Chem., 357, 839-853.
[Ohta 1986] Ohta, Y.; Shimosaka, M.; Murata, K.; Tsukada, Y.; Kimura, A. Molecular cloning of the N-acetylneuraminate lyase gene in Escherichia coli K-12 (1986), Appl. Microbiol. Biotechnol., 24, 386-391.
[Comb 1960] Comb, D.G.; Roseman, S. The sialic acids. I. Structure and enzymatic synthesis of N-acetylneuraminic acid (1960), J. Biol. Chem., 235, 2529-2537.
[Aisaka 1991] Aisaka, K.; Igarashi, A.; Yamaguchi, K.; Uwajima, T. Purification, crystallization and characterization of N-acetylneuraminate lyase from Escherichia coli (1991), Biochem. J., 276, 541-546.
[Lilley 1992] Lilley, G.G.; Von Itzstein, M.; Ivancic, N. High-level production and purification of Escherichia coli N-acetylneuraminic acid aldolase (EC 4.1.3.3) (1992), Protein Expr. Purif., 3, 434-440.
[Ferrero 1996] Ferrero, M.A.; Reglero, A.; Fernandez-Lopez, M.; Ordas,.; Rodriguez-Aparicio, L.B. N-acetyl-D-neuraminic acid lyase generates the sialic acid for colominic acid biosynthesis in Escherichia coli K1 (1996), Biochem. J., 317, 157-165.
[Schauer 1999] Schauer, R.; Sommer, U.; Kruger, D.; van Unen, H.; Traving, C. The terminal enzymes of sialic acid metabolism: acylneuraminate pyruvate-lyases (1999), Biosci. Rep., 19, 373-383.
[Kruger 2001] Kruger, D.; Schauer, R.; Traving, C. Characterization and mutagenesis of the recombinant N-acetylneuraminate lyase from Clostridium perfringens: insights into the reaction mechanism (2001), Eur. J. Biochem., 268, 3831-3839.
[Sommer 1999] Sommer, U.; Traving, C.; Schauer, R. The sialate pyruvate-lyase from pig kidney: purification, properties and genetic relationship (1999), Glycoconj. J., 16, 425-435.
[Joerger 2003] Joerger, A.C.; Mayer, S.; Fersht, A.R. Mimicking natural evolution in vitro: an N-acetylneuraminate lyase mutant with an increased dihydrodipicolinate synthase activity (2003), Proc. Natl. Acad. Sci. USA, 100, 5694-5699.
[Woodhall 2005] Woodhall, T.; Wiliams, G.; Berry, A.; Nelson, A. Creation of a tailored aldolase for the parallel synthesis of sialic acid mimetics (2005), Angew. Chem., 44, 2109-2112.
[Hsu 2005] Hsu, C.C.; Hong, Z.; Wada, M.; Franke, D.; Wong, C.H. Directed evolution of D-sialic acid aldolase to L-3-deoxy-manno-2-octulosonic acid (L-KDO) aldolase (2005), Proc. Natl. Acad. Sci. USA, 102, 9122-9126.
[Williams 2005] Williams, G.J.; Woodhall, T.; Nelson, A.; Berry, A. Structure-guided saturation mutagenesis of N-acetylneuraminic acid lyase for the synthesis of sialic acid mimetics (2005), Protein Eng. Des. Sel., 18, 239-246.
[Wang 2006] Wang, T.; Lee, W. Production of 2-keto-3-deoxy-D-glycero-D-galacto-nonopyranulosonic acid (KDN) using fusion protein of N-acetyl-D-neuraminic acid aldolase (2006), Biochem. Eng. J., 29, 75-80.
[Li 2008] Li, Y.; Yu, H.; Cao, H.; Lau, K.; Muthana, S.; Tiwari, V.K.; Son, B.; Chen, X. Pasteurella multocida sialic acid aldolase: a promising biocatalyst (2008), Appl. Microbiol. Biotechnol., 79, 963-970.
[Hu 2010] Hu, S.; Chen, J.; Yang, Z.; Shao, L.; Bai, H.; Luo, J.; Jiang, W.; Yang, Y. Coupled bioconversion for preparation of N-acetyl-D-neuraminic acid using immobilized N-acetyl-D-glucosamine-2-epimerase and N-acetyl-D-neuraminic acid lyase (2010), Appl. Microbiol. Biotechnol., 85, 1383-1391.
[Zhang 2010] Zhang, Y.; Tao, F.; Du, M.; Ma, C.; Qiu, J.; Gu, L.; He, X.; Xu, P. An efficient method for N-acetyl-D-neuraminic acid production using coupled bacterial cells with a safe temperature-induced system (2010), Appl. Microbiol. Biotechnol., 86, 481-489.
[Devenish 2009] Devenish, S.R.; Gerrard, J.A. The quaternary structure of Escherichia coli N-acetylneuraminate lyase is essential for functional expression (2009), Biochem. Biophys. Res. Commun., 388, 107-111.
[Sanchez-Carron 2011] Sanchez-Carron, G.; Garcia-Garcia, M.I.; Lopez-Rodriguez, A.B.; Jimenez-Garcia, S.; Sola-Carvajal, A.; Garcia-Carmona, F.; Sanchez-Ferrer, A. Molecular characterization of a novel N-acetylneuraminate lyase from Lactobacillus plantarum WCFS1 (2011), Appl. Environ. Microbiol., 77, 2471-2478.
[Garcia-Garcia 2011] Garcia-Garcia, M.I.; Sola-Carvajal, A.; Sanchez-Carron, G.; Garcia-Carmona, F.; Sanchez-Ferrer, A. New stabilized FastPrep-CLEAs for sialic acid synthesis (2011), Biores. Technol., 102, 6186-6191.
[Campeotto 2010] Campeotto, I.; Bolt, A.H.; Harman, T.A.; Dennis, C.; Trinh, C.H.; Phillips, S.E.; Nelson, A.; Pearson, A.R.; Berry, A. Structural insights into substrate specificity in variants of N-acetylneuraminic acid lyase produced by directed evolution (2010), J. Mol. Biol., 404, 56-69.
[Daniels 2014] Daniels, A.D.; Campeotto, I.; van der Kamp, M.W.; Bolt, A.H.; Trinh, C.H.; Phillips, S.E.; Pearson, A.R.; Nelson, A.; Mulholland, A.J.; Berry, A. Reaction mechanism of N-acetylneuraminic acid lyase revealed by a combination of crystallography, QM/MM simulation, and mutagenesis (2014), ACS Chem. Biol., 9, 1025-1032.
[North 2013] North, R.A.; Kessans, S.A.; Atkinson, S.C.; Suzuki, H.; Watson, A.J.; Burgess, B.R.; Angley, L.M.; Hudson, A.O.; Varsani, A.; Griffin, M.D.; Fairbanks, A.J.; Dobson, R.C. Cloning, expression, purification, crystallization and preliminary X-ray diffraction studies of N-acetylneuraminate lyase from methicillin-resistant Staphylococcus aureus (2013), Acta Crystallogr. Sect. F, 69, 306-312.
[Timms 2013] Timms, N.; Windle, C.L.; Polyakova, A.; Ault, J.R.; Trinh, C.H.; Pearson, A.R.; Nelson, A.; Berry, A. Structural insights into the recovery of aldolase activity in N-acetylneuraminic acid lyase by replacement of the catalytically active lysine with gamma-thialysine by using a chemical mutagenesis strategy (2013), ChemBioChem, 14, 474-481.
[Zhou 2013] Zhou, C.; Chen, X.; Feng, J.; Xiao, D.; Wu, Q.; Zhu, D. Molecular cloning and characterization of a N-acetylneuraminate lyase gene from Staphylococcus hominis (2013), Chin. J. Biotechnol., 29, 480-489.
[Garcia Garcia 2012] Garcia Garcia, M.I.; Sola Carvajal, A.; Garcia Carmona, F.; Sanchez Ferrer, A. Characterization of a novel N-acetylneuraminate lyase from Staphylococcus carnosus TM300 and its application to N-acetylneuraminic acid production (2012), J. Agric. Food Chem., 60, 7450-7456.
[North 2016] North, R.A.; Watson, A.J.; Pearce, F.G.; Muscroft-Taylor, A.C.; Friemann, R.; Fairbanks, A.J.; Dobson, R.C. Structure and inhibition of N-acetylneuraminate lyase from methicillin-resistant Staphylococcus aureus (2016), FEBS Lett., 590, 4414-4428 .
[Wang 2018] Wang, S.L.; Li, Y.L.; Han, Z.; Chen, X.; Chen, Q.J.; Wang, Y.; He, L.S.; Mar. Drugs 16, E80 (2018) Molecular characterization of a novel N-acetylneuraminate lyase from a deep-sea symbiotic Mycoplasma
[Garcia-Garcia 2014] Garcia-Garcia, M.I.; Gil-Ortiz, F.; Garcia-Carmona, F.; Sanchez-Ferrer, A. First functional and mutational analysis of group 3 N-acetylneuraminate lyases from Lactobacillus antri and Lactobacillus sakei 23K (2014), PLoS ONE, 9, e96976 .
[Ji 2015] Ji, W.; Sun, W.; Feng, J.; Song, T.; Zhang, D.; Ouyang, P.; Gu, Z.; Xie, J. Characterization of a novel N-acetylneuraminic acid lyase favoring industrial N-acetylneuraminic acid synthesis (2015), Sci. Rep., 5, 9341 .